Type: synthetic organic

Targets:
- A1 receptor [ADORA1] (antagonist, selective; pKi 8.1; human; PMID 17125264)
- A1 receptor [Adora1] (antagonist, selective; pKi 8.9; rat; PMID 17125264)
- A2A receptor [ADORA2A] (antagonist, selective; pKi 5.2; human; PMID 17125264)
- A2A receptor [Adora2a] (antagonist, selective; pKi 5.6; rat; PMID 17125264)
- A2B receptor [ADORA2B] (antagonist, selective; pKi 7.0; human; PMID 17125264)
- A3 receptor [ADORA3] (antagonist, selective; pKi 5.0; human; PMID 17125264)

Ligand: tonapofylline